Organism: Drosophila pseudoobscura pseudoobscura (Fruit fly)

Member: tRNA (guanine-N(7)-)-methyltransferase, gene GA17913, UniProt Q29I16, EC 2.1.1.33
  guanosine(46) in tRNA + S-adenosyl-L-methionine = N(7)-methylguanosine(46) in tRNA + S-adenosyl-L-homocysteine [RHEA:42708]
  Location: Nucleus
  Evidence for the pathway: by sequence model
Member: tRNA (guanine-N(7)-)-methyltransferase non-catalytic subunit wuho, gene wuho, UniProt B5DMC9
  Location: Nucleus. Cytoplasm
  Function: Required for the Mettl1-dependent formation of N(7)-methylguanine at position 46 (m7G46) in tRNA (By similarity). In the Mettl1-wuho methyltransferase complex, it is required to stabilize and induce conformational changes of the catalytic subunit (By similarity). Required for binding of nanos mRNA and repression of translation by the mei-P26-bgcn-bam-sxl complex. May cooperate with mei-P26 and nanos to derepress the BMP signaling pathway. May cooperate with mei-P26 to suppress expression of a subset of microRNAs. May cooperate with mei-P26 to regulate bam expression levels in germline cells during gametogenesis. Required to promote mitosis to meiosis transition during gametogenesis. May regulate germline cell division in part by regulating ribosome biogenesis (By similarity).
  Evidence for the pathway: by sequence model

Pathway: N(7)-methylguanine-tRNA biosynthesis (trna modification) in Drosophila pseudoobscura pseudoobscura (Fruit fly).
